Regulon: dnr regulon
Organism: Pseudomonas aeruginosa PAO1
Source: Abasy Atlas
Regulator gene: PA0527, transcriptional regulator Dnr

Activated targets (34):
- narK2 (PA3876), nitrite extrusion protein 2: strong evidence
- narK1 (PA3877), nitrite extrusion protein 1: strong evidence
- nirQ (PA0520), regulatory protein NirQ: strong evidence
- narX (PA3878), two-component sensor NarX: strong evidence
- nirS (PA0519), nitrite reductase: strong evidence
- nirE (PA0510), uroporphyrin-III C-methyltransferase: strong evidence
- nirD (PA0515), assimilatory nitrite reductase small subunit: strong evidence
- nirG (PA0513), transcriptional regulator: strong evidence
- nirF (PA0516), heme d1 biosynthesis protein NirF: strong evidence
- narI (PA3872), respiratory nitrate reductase subunit gamma: strong evidence
- narH (PA3874), respiratory nitrate reductase subunit beta: strong evidence
- nirC (PA0517), cytochrome C: strong evidence
- narJ (PA3873), respiratory nitrate reductase subunit delta: strong evidence
- nirM (PA0518), cytochrome C-551: strong evidence
- nirL (PA0514), heme d1 biosynthesis protein NirL: strong evidence
- narG (PA3875), respiratory nitrate reductase subunit alpha: strong evidence
- nirN (PA0509), cytochrome C: strong evidence
- nirH (PA0512), hypothetical protein: strong evidence
- nirJ (PA0511), heme d1 biosynthesis protein NirJ: strong evidence
- dnr (PA0527), transcriptional regulator Dnr: strong evidence
- norB (PA0524), nitric-oxide reductase subunit B: strong evidence
- nosR (PA3391), regulatory protein NosR: strong evidence
- nosY (PA3395), NosY protein: strong evidence
- nosZ (PA3392), nitrous-oxide reductase: strong evidence
- nosD (PA3393), NosD protein: strong evidence
- nosF (PA3394), NosF protein: strong evidence
- nosL (PA3396), NosL protein: strong evidence
- norC (PA0523), nitric-oxide reductase subunit C: strong evidence
- hemN (PA1546), coproporphyrinogen III oxidase: strong evidence
- narL (PA3879), transcriptional regulator NarL: strong evidence
- hemA (PA4666), glutamyl-tRNA reductase: strong evidence
- hemF (PA0024), coproporphyrinogen III oxidase: strong evidence
- anr (PA1544), transcriptional regulator Anr: strong evidence
- aroE (PA0025), shikimate 5-dehydrogenase: strong evidence
